Neoabietal <=> Neoabietic acid
KEGG reaction R06359

[Equation]
Neoabietal <=> Neoabietic acid

[Compounds]
- Neoabietal (C11885, C20H30O)
- Neoabietic acid (C11889, C20H30O2)

[Substrate-product pairs]
- Neoabietal / Neoabietic acid (RC01563)

[Pathways]
- Diterpenoid biosynthesis (map00904)
- Biosynthesis of secondary metabolites (map01110)

[Comment]
- incomplete reaction
